HMLALPHA2 (SGD:S000000572)
GO-CAM causal activity model. Organism: Saccharomyces cerevisiae S288C.

Annotated activities:
- HMLALPHA2 has DNA binding, bending [sequence alignment: PMID 7034964]
- HMLALPHA2 has DNA-binding transcription repressor activity, RNA polymerase II-specific [sequence alignment: PMID 7034964]
- HMLALPHA2 acts in negative regulation of transcription by RNA polymerase II (part of mating type determination) [sequence alignment: PMID 7034964]
Other statements:
- HMLALPHA2 (located in nucleus) [sequence alignment: PMID 7034964]